Tetrahydrofolate interconversion in Thermoplasma acidophilum (strain ATCC 25905 / DSM 1728 / JCM 9062 / NBRC 15155 / AMRC-C165)

Class: One-carbon metabolism

Member: Glutamate formimidoyltransferase, gene Ta1476, UniProt Q9HI69, EC 2.1.2.5, 6.3.3.2
  (6S)-5-formyl-5,6,7,8-tetrahydrofolate + L-glutamate = N-formyl-L-glutamate + (6S)-5,6,7,8-tetrahydrofolate + H(+) [RHEA:23240] PMID:20952389
  5-formimidoyltetrahydrofolate + L-glutamate = N-formimidoyl-L-glutamate + (6S)-5,6,7,8-tetrahydrofolate [RHEA:15097] PMID:20952389
  (6S)-5-formyl-5,6,7,8-tetrahydrofolate + ATP = (6R)-5,10-methenyltetrahydrofolate + ADP + phosphate [RHEA:10488] PMID:20952389
  Location: Cytoplasm
  Function: Catalyzes the transfer of the formyl group from N-formylglutamate to tetrahydrofolate (THF) to yield 5-formyltetrahydrofolate (5-CHO-THF) and glutamate (Glu). The triglutamate form of 5-CHO-THF (5-CHO-THF-Glu3) can also be used as substrate. It can also catalyze the transfer of the formimino group from N-formiminoglutamate to tetrahydrofolate (THF) to yield 5-formiminotetrahydrofolate (5-NH=CH-THF) and glutamate (Glu). It can replace YgfA to catalyze the irreversible ATP-dependent transformation of 5-CHO-THF to form 5,10-methenyltetrahydrofolate (5,10-CH=THF).
Member: Formate--tetrahydrofolate ligase, gene fhs (Ta1478), UniProt Q9HI67, EC 6.3.4.3
  (6S)-5,6,7,8-tetrahydrofolate + formate + ATP = (6R)-10-formyltetrahydrofolate + ADP + phosphate [RHEA:20221]
  Evidence for the pathway: by sequence model
Member: Bifunctional protein FolD, gene folD (Ta0898), UniProt Q05213, EC 1.5.1.5, 3.5.4.9
  (6R)-5,10-methylene-5,6,7,8-tetrahydrofolate + NADP(+) = (6R)-5,10-methenyltetrahydrofolate + NADPH [RHEA:22812]
  (6R)-5,10-methenyltetrahydrofolate + H2O = (6R)-10-formyltetrahydrofolate + H(+) [RHEA:23700]
  Function: Catalyzes the oxidation of 5,10-methylenetetrahydrofolate to 5,10-methenyltetrahydrofolate and then the hydrolysis of 5,10-methenyltetrahydrofolate to 10-formyltetrahydrofolate.
  Evidence for the pathway: by sequence model
